Secernin-1 (gene SCRN1, UniProt Q12765, HMDBP07995, locus 7p14.3-p14.1)

Organism: Homo sapiens
Location: Cytoplasm
General function: Involved in dipeptidase activity
Specific function: Regulates exocytosis in mast cells. Increases both the extent of secretion and the sensitivity of mast cells to stimulation with calcium
Domains: Peptidase_C69 (PF03577)

Associated metabolites
Calcium

Gene Ontology
Function: peptidase activity; dipeptidase activity; exopeptidase activity; peptidase activity, acting on l-amino acid peptides; catalytic activity; hydrolase activity
Process: protein metabolic process; proteolysis; metabolic process; macromolecule metabolic process

References
PMID 14702039, PMID 15489334, PMID 12168954, PMID 12853948, PMID 8724849, PMID 16630140, PMID 11921445